Pathway: fatty acid biosynthesis
Organism: Escherichia coli O7:K1 (strain IAI39 / ExPEC)

Class: Lipid metabolism

Member: Acyl carrier protein, gene acpP (ECIAI39_2067), UniProt B7NKI6
  Location: Cytoplasm
  Function: Carrier of the growing fatty acid chain in fatty acid biosynthesis.
  Evidence for the pathway: by sequence model
Member: 3-hydroxydecanoyl-[acyl-carrier-protein] dehydratase, gene fabA (ECIAI39_2193), UniProt B7NM20, EC 4.2.1.59, 5.3.3.14
  a (3R)-hydroxyacyl-[ACP] = a (2E)-enoyl-[ACP] + H2O [RHEA:13097]
  (3R)-hydroxydecanoyl-[ACP] = (2E)-decenoyl-[ACP] + H2O [RHEA:41860]
  (2E)-decenoyl-[ACP] = (3Z)-decenoyl-[ACP] [RHEA:23568]
  Location: Cytoplasm
  Evidence for the pathway: by sequence model
